# L-Ala-D/L-Glu epimerase
EC 5.1.1.20
Class: Isomerases > Racemases and epimerases > Acting on amino acids and derivatives
Systematic name: L-alanyl-D-glutamate epimerase
Also called: YkfB; YcjG; AEE; AE epimerase

Reaction
  L-alanyl-D-glutamate = L-alanyl-L-glutamate

Reactions in KEGG
  L-Alanyl-D-glutamate <=> L-Alanyl-L-glutamate (R10938)

Substrates
  L-alanyl-D-glutamate

Products
  L-alanyl-L-glutamate

Comment
  The enzyme, characterized from the bacteria Escherichia coli and Bacillus subtilis, is involved in the recycling of the murein peptide, of which L-Ala-D-Glu is a component. In vitro the enzyme from Escherichia coli epimerizes several L-Ala-L-X dipeptides with broader specificity than the enzyme from Bacillus subtilis.

Orthologs
  L-Ala-D/L-Glu epimerase / N-acetyl-D-glutamate racemase (ycjG, ykfB, K19802): E. coli ycjG

History
  EC 5.1.1.20 created 2015

References
  Schmidt DM et al. Evolution of enzymatic activities in the enolase superfamily: functional assignment of unknown proteins in Bacillus subtilis and Escherichia coli as L-Ala-D/L-Glu epimerases. Biochemistry 40:15707-15 (2001) PMID:11747447
  Gulick AM et al. Evolution of enzymatic activities in the enolase superfamily: crystal structures  of the L-Ala-D/L-Glu epimerases from Escherichia coli and Bacillus subtilis. Biochemistry 40:15716-24 (2001) PMID:11747448
